Organism: Yersinia pestis bv. Antiqua (strain Nepal516)

Member: Elongation factor P, gene efp (YPN_3316), UniProt Q1CED7
  Location: Cytoplasm
  Function: Involved in peptide bond synthesis. Alleviates ribosome stalling that occurs when 3 or more consecutive Pro residues or the sequence PPG is present in a protein, possibly by augmenting the peptidyl transferase activity of the ribosome. Modification of Lys-34 is required for alleviation.
  Evidence for the pathway: by sequence model
Member: Elongation factor protein EfpL, gene efpL (YPN_2694), UniProt Q1CG58
  Location: Cytoplasm
  Function: Involved in peptide bond synthesis. Alleviates ribosome stalling at di-proline-containing sequences; in rare cases stalled nascent peptides lacking di-Pro can also be rescued.
  Evidence for the pathway: by sequence model

Pathway: polypeptide chain elongation (protein biosynthesis) in Yersinia pestis bv. Antiqua (strain Nepal516).
